MNXR170773: S-sulfosulfanyl-L-cysteine sulfohydrolase

Reaction: S-disulfanyl-L-cysteinyl-[SoxY protein] (MNXM1090856) + sulfate (MNXM58) = S-(2-sulfodisulfanyl)-L-cysteinyl-[SoxY protein] (MNXM1090941) + H2O (WATER)
Not balanced or not checked.
Compounds:
- S-disulfanyl-L-cysteinyl-[SoxY protein] (MNXM1090856; rheaG:14327)
- sulfate (MNXM58; chebi:16189), O4S, charge -2, SMILES O=S(=O)([O-])[O-]
- S-(2-sulfodisulfanyl)-L-cysteinyl-[SoxY protein] (MNXM1090941; rheaG:14690)
- H2O (WATER; mnx:WATER), H2O, charge 0, SMILES [H]O[H]
EC numbers: 3.1.6.20 (S-sulfosulfanyl-L-cysteine sulfohydrolase)

The same reaction in each source database:
- Rhea 56716: S-(2-sulfodisulfanyl)-L-cysteinyl-[SoxY protein] + H2O = S-disulfanyl-L-cysteinyl-[SoxY protein] + sulfate + H(+)
